Candidate Homo sapiens genes, from OCR of the figure and alias matching: GC, BDNF, BAD, BAX, CA1, TLR4, MYD88

Caption: Scheme illustrating the main hippocampal mechanisms observed in the diabetes-related depression. The hippocampus represents a site of convergence for cellular and molecular changes observed in diabetes-associated depression. At the cellular level, there is an increase in the reactivity of astrocytes and microglia, a reduction in hippocampal neurogenesis, apoptosis of pyramidal neurons, and synaptic plasticity with dendritic retraction. At the molecular level, there is an increase in glucocorticoid signaling, a reduction in BDNF production, an increase in mGluR2/3 activity leading to caspase 3 activation and an increase in the TLR4/MyD88/NF-κB signaling pathway, with an augmentation in reactive oxygen species and transcription of pro-inflammatory cytokines, such as TNF-α, production. Together these pathways regulate gene transcription, increasing inflammation and apoptosis and decreasing progenitor proliferation, which in turn promotes a decrease in the hippocampal size.
Paper: The Role of the Adrenal–Gut–Brain Axis on Comorbid Depressive Disorder Development in Diabetes. Thalita Mázala-de-Oliveira, et al. Biomolecules. 2023 Oct;13(10). PMC10604999, F1
Pathway figure: Scheme illustrating the main hippocampal mechanisms observed in the diabetes-related depression
